RHEA:15469: 1-(5-phosphoribosyl)-5-[(5-phosphoribosylamino)methylideneamino]imidazole-4-carboxamide isomerase (part 3 of 4)

- Methanocella arvoryzae (strain DSM 22066 / NBRC 105507 / MRE50): hisA, 1-(5-phosphoribosyl)-5-[(5-phosphoribosylamino)methylideneamino] imidazole-4-carboxamide isomerase (Q0W0J3; by sequence model)
- Methanococcoides burtonii (strain DSM 6242 / NBRC 107633 / OCM 468 / ACE-M): hisA, 1-(5-phosphoribosyl)-5-[(5-phosphoribosylamino)methylideneamino] imidazole-4-carboxamide isomerase (Q12WC6; by sequence model)
- Methanococcus aeolicus (strain ATCC BAA-1280 / DSM 17508 / OCM 812 / Nankai-3): hisA, 1-(5-phosphoribosyl)-5-[(5-phosphoribosylamino)methylideneamino] imidazole-4-carboxamide isomerase (A6UWA5; by sequence model)
- Methanococcus maripaludis (strain C5 / ATCC BAA-1333): hisA, 1-(5-phosphoribosyl)-5-[(5-phosphoribosylamino)methylideneamino] imidazole-4-carboxamide isomerase (A4FZ85; by sequence model)
- Methanococcus maripaludis (strain C6 / ATCC BAA-1332): hisA, 1-(5-phosphoribosyl)-5-[(5-phosphoribosylamino)methylideneamino] imidazole-4-carboxamide isomerase (A9A6L5; by sequence model)
- Methanococcus maripaludis (strain C7 / ATCC BAA-1331): hisA, 1-(5-phosphoribosyl)-5-[(5-phosphoribosylamino)methylideneamino] imidazole-4-carboxamide isomerase (A6VJ52; by sequence model)
- Methanococcus maripaludis (strain DSM 14266 / JCM 13030 / NBRC 101832 / S2 / LL): hisA, 1-(5-phosphoribosyl)-5-[(5-phosphoribosylamino)methylideneamino] imidazole-4-carboxamide isomerase (P62357; by sequence model)
- Methanococcus vannielii: hisA, 1-(5-phosphoribosyl)-5-[(5-phosphoribosylamino)methylideneamino] imidazole-4-carboxamide isomerase (P05324)
- Methanococcus vannielii (strain ATCC 35089 / DSM 1224 / JCM 13029 / OCM 148 / SB): hisA, 1-(5-phosphoribosyl)-5-[(5-phosphoribosylamino)methylideneamino] imidazole-4-carboxamide isomerase (A6US29; by sequence model)
- Methanococcus voltae: hisA, 1-(5-phosphoribosyl)-5-[(5-phosphoribosylamino)methylideneamino] imidazole-4-carboxamide isomerase (P05325)
- Methanocorpusculum labreanum (strain ATCC 43576 / DSM 4855 / Z): hisA, 1-(5-phosphoribosyl)-5-[(5-phosphoribosylamino)methylideneamino] imidazole-4-carboxamide isomerase (A2SQR0; by sequence model)
- Methanoculleus marisnigri (strain ATCC 35101 / DSM 1498 / JR1): hisA, 1-(5-phosphoribosyl)-5-[(5-phosphoribosylamino)methylideneamino] imidazole-4-carboxamide isomerase (A3CTR9; by sequence model)
- Methanopyrus kandleri (strain AV19 / DSM 6324 / JCM 9639 / NBRC 100938): hisA, 1-(5-phosphoribosyl)-5-[(5-phosphoribosylamino)methylideneamino] imidazole-4-carboxamide isomerase (Q8TYD6; by sequence model)
- Methanoregula boonei (strain DSM 21154 / JCM 14090 / 6A8): hisA, 1-(5-phosphoribosyl)-5-[(5-phosphoribosylamino)methylideneamino] imidazole-4-carboxamide isomerase (A7I773; by sequence model)
- Methanosarcina acetivorans (strain ATCC 35395 / DSM 2834 / JCM 12185 / C2A): hisA, 1-(5-phosphoribosyl)-5-[(5-phosphoribosylamino)methylideneamino] imidazole-4-carboxamide isomerase (Q8TU55; by sequence model)
- Methanosarcina barkeri (strain Fusaro / DSM 804): hisA, 1-(5-phosphoribosyl)-5-[(5-phosphoribosylamino)methylideneamino] imidazole-4-carboxamide isomerase (Q46CW8; by sequence model)
- Methanosarcina mazei (strain ATCC BAA-159 / DSM 3647 / Goe1 / Go1 / JCM 11833 / OCM 88) (Methanosarcina frisia): hisA, 1-(5-phosphoribosyl)-5-[(5-phosphoribosylamino)methylideneamino] imidazole-4-carboxamide isomerase (Q8PWS2; by sequence model)
- Methanosphaera stadtmanae (strain ATCC 43021 / DSM 3091 / JCM 11832 / MCB-3): hisA, 1-(5-phosphoribosyl)-5-[(5-phosphoribosylamino)methylideneamino] imidazole-4-carboxamide isomerase (Q2NHB3; by sequence model)
- Methanosphaerula palustris (strain ATCC BAA-1556 / DSM 19958 / E1-9c): hisA, 1-(5-phosphoribosyl)-5-[(5-phosphoribosylamino)methylideneamino] imidazole-4-carboxamide isomerase (B8GJY2; by sequence model)
- Methanospirillum hungatei JF-1 (strain ATCC 27890 / DSM 864 / NBRC 100397 / JF-1): hisA, 1-(5-phosphoribosyl)-5-[(5-phosphoribosylamino)methylideneamino] imidazole-4-carboxamide isomerase (Q2FN18; by sequence model)
- Methanothermobacter thermautotrophicus (strain ATCC 29096 / DSM 1053 / JCM 10044 / NBRC 100330 / Delta H) (Methanobacterium thermoautotrophicum): hisA, 1-(5-phosphoribosyl)-5-[(5-phosphoribosylamino)methylideneamino] imidazole-4-carboxamide isomerase (O26931)
- Methanothermococcus thermolithotrophicus (Methanococcus thermolithotrophicus): hisA, 1-(5-phosphoribosyl)-5-[(5-phosphoribosylamino)methylideneamino] imidazole-4-carboxamide isomerase (Q50757)
- Methanothrix thermoacetophila (strain DSM 6194 / JCM 14653 / NBRC 101360 / PT) (Methanosaeta thermophila): hisA, 1-(5-phosphoribosyl)-5-[(5-phosphoribosylamino)methylideneamino] imidazole-4-carboxamide isomerase (A0B7W4; by sequence model)
- Methylibium petroleiphilum (strain ATCC BAA-1232 / LMG 22953 / PM1): hisA, 1-(5-phosphoribosyl)-5-[(5-phosphoribosylamino)methylideneamino] imidazole-4-carboxamide isomerase (A2SE08; by sequence model)
- Methylobacillus flagellatus (strain ATCC 51484 / DSM 6875 / VKM B-1610 / KT): hisA, 1-(5-phosphoribosyl)-5-[(5-phosphoribosylamino)methylideneamino] imidazole-4-carboxamide isomerase (Q1H4R3; by sequence model)
- Methylobacterium nodulans (strain LMG 21967 / CNCM I-2342 / ORS 2060): hisA, 1-(5-phosphoribosyl)-5-[(5-phosphoribosylamino)methylideneamino] imidazole-4-carboxamide isomerase (B8IPH4; by sequence model)
- Methylobacterium sp. (strain 4-46): hisA, 1-(5-phosphoribosyl)-5-[(5-phosphoribosylamino)methylideneamino] imidazole-4-carboxamide isomerase (B0UHR6; by sequence model)
- Methylocella silvestris (strain DSM 15510 / CIP 108128 / LMG 27833 / NCIMB 13906 / BL2): hisA, 1-(5-phosphoribosyl)-5-[(5-phosphoribosylamino)methylideneamino] imidazole-4-carboxamide isomerase (B8EM86; by sequence model)
- Methylococcus capsulatus (strain ATCC 33009 / NCIMB 11132 / Bath): hisA, 1-(5-phosphoribosyl)-5-[(5-phosphoribosylamino)methylideneamino] imidazole-4-carboxamide isomerase (Q603K2; by sequence model)
- Microcystis aeruginosa (strain NIES-843 / IAM M-2473): hisA, 1-(5-phosphoribosyl)-5-[(5-phosphoribosylamino)methylideneamino] imidazole-4-carboxamide isomerase (B0JGL3; by sequence model)
- Moorella thermoacetica (strain ATCC 39073 / JCM 9320): hisA, 1-(5-phosphoribosyl)-5-[(5-phosphoribosylamino)methylideneamino] imidazole-4-carboxamide isomerase (Q2RGW1; by sequence model)
- Mycobacterium avium (strain 104): priA, Phosphoribosyl isomerase A (A0QHH8; by sequence model)
- Mycobacterium bovis (strain ATCC BAA-935 / AF2122/97): priA, Phosphoribosyl isomerase A (P60579)
- Mycobacterium bovis (strain BCG / Pasteur 1173P2): priA, Phosphoribosyl isomerase A (A1KJ19; by sequence model)
- Mycobacterium bovis (strain BCG / Tokyo 172 / ATCC 35737 / TMC 1019): priA, Phosphoribosyl isomerase A (C1ANM5; by sequence model)
- Mycobacterium leprae (strain TN): priA, Phosphoribosyl isomerase A (Q9CC56)
- Mycobacterium sp. (strain JLS): priA, Phosphoribosyl isomerase A (A3Q127; by sequence model)
- Mycobacterium sp. (strain KMS): priA, Phosphoribosyl isomerase A (A1UHK4; by sequence model)
- Mycobacterium sp. (strain MCS): priA, Phosphoribosyl isomerase A (Q1B7G8; by sequence model)
- Mycobacterium tuberculosis (strain ATCC 25177 / H37Ra): priA, Phosphoribosyl isomerase A (A5U2V9; by sequence model)
- Mycobacterium tuberculosis (strain ATCC 25618 / H37Rv): priA, Phosphoribosyl isomerase A (P9WMM5)
- Mycobacterium tuberculosis (strain CDC 1551 / Oshkosh): priA, Phosphoribosyl isomerase A (P9WMM4)
- Mycobacterium ulcerans (strain Agy99): priA, Phosphoribosyl isomerase A (A0PP18; by sequence model)
- Mycobacteroides abscessus (strain ATCC 19977 / DSM 44196 / CCUG 20993 / CIP 104536 / JCM 13569 / NCTC 13031 / TMC 1543 / L948) (Mycobacterium abscessus): priA, Phosphoribosyl isomerase A (B1MBX5; by sequence model)
- Mycolicibacterium paratuberculosis (strain ATCC BAA-968 / K-10) (Mycobacterium paratuberculosis): priA, Phosphoribosyl isomerase A (P60583; by sequence model)
- Mycolicibacterium vanbaalenii (strain DSM 7251 / JCM 13017 / BCRC 16820 / KCTC 9966 / NRRL B-24157 / PYR-1) (Mycobacterium vanbaalenii): priA, Phosphoribosyl isomerase A (A1T8W5; by sequence model)
- Myxococcus xanthus (strain DK1622): hisA, 1-(5-phosphoribosyl)-5-[(5-phosphoribosylamino)methylideneamino] imidazole-4-carboxamide isomerase (Q1D4M2; by sequence model)
- Natronomonas pharaonis (strain ATCC 35678 / DSM 2160 / CIP 103997 / JCM 8858 / NBRC 14720 / NCIMB 2260 / Gabara) (Halobacterium pharaonis): hisA, 1-(5-phosphoribosyl)-5-[(5-phosphoribosylamino)methylideneamino] imidazole-4-carboxamide isomerase (Q3IT10; by sequence model)
- Nautilia profundicola (strain ATCC BAA-1463 / DSM 18972 / AmH): hisA, 1-(5-phosphoribosyl)-5-[(5-phosphoribosylamino)methylideneamino] imidazole-4-carboxamide isomerase (B9L7G2; by sequence model)
- Neisseria gonorrhoeae (strain ATCC 700825 / FA 1090): hisA, 1-(5-phosphoribosyl)-5-[(5-phosphoribosylamino)methylideneamino] imidazole-4-carboxamide isomerase (Q5FA22; by sequence model)
- Neisseria gonorrhoeae (strain NCCP11945): hisA, 1-(5-phosphoribosyl)-5-[(5-phosphoribosylamino)methylideneamino] imidazole-4-carboxamide isomerase (B4RJN4; by sequence model)
- Neisseria meningitidis serogroup A / serotype 4A (strain DSM 15465 / Z2491): hisA, 1-(5-phosphoribosyl)-5-[(5-phosphoribosylamino)methylideneamino] imidazole-4-carboxamide isomerase (Q9JVH4)
- Neisseria meningitidis serogroup B (strain ATCC BAA-335 / MC58): hisA, 1-(5-phosphoribosyl)-5-[(5-phosphoribosylamino)methylideneamino] imidazole-4-carboxamide isomerase (Q9K0H3)
- Neisseria meningitidis serogroup C (strain 053442): hisA, 1-(5-phosphoribosyl)-5-[(5-phosphoribosylamino)methylideneamino] imidazole-4-carboxamide isomerase (A9M2Q6; by sequence model)
- Neisseria meningitidis serogroup C / serotype 2a (strain ATCC 700532 / DSM 15464 / FAM18): hisA, 1-(5-phosphoribosyl)-5-[(5-phosphoribosylamino)methylideneamino] imidazole-4-carboxamide isomerase (A1KSN7; by sequence model)
- Neurospora crassa (strain ATCC 24698 / 74-OR23-1A / CBS 708.71 / DSM 1257 / FGSC 987): his-7, 1-(5-phosphoribosyl)-5-[(5-phosphoribosylamino)methylideneamino] imidazole-4-carboxamide isomerase (Q7RXQ8)
- Nitratidesulfovibrio vulgaris (strain ATCC 29579 / DSM 644 / CCUG 34227 / NCIMB 8303 / VKM B-1760 / Hildenborough) (Desulfovibrio vulgaris): hisA, 1-(5-phosphoribosyl)-5-[(5-phosphoribosylamino)methylideneamino] imidazole-4-carboxamide isomerase (P62353; by sequence model)
- Nitratidesulfovibrio vulgaris (strain DP4) (Desulfovibrio vulgaris): hisA, 1-(5-phosphoribosyl)-5-[(5-phosphoribosylamino)methylideneamino] imidazole-4-carboxamide isomerase (A1VEV5; by sequence model)
- Nitratidesulfovibrio vulgaris (strain DSM 19637 / Miyazaki F) (Desulfovibrio vulgaris): hisA, 1-(5-phosphoribosyl)-5-[(5-phosphoribosylamino)methylideneamino] imidazole-4-carboxamide isomerase (B8DNB4; by sequence model)
- Nitratiruptor sp. (strain SB155-2): hisA, 1-(5-phosphoribosyl)-5-[(5-phosphoribosylamino)methylideneamino] imidazole-4-carboxamide isomerase (A6Q4V9; by sequence model)
- Nitrobacter hamburgensis (strain DSM 10229 / NCIMB 13809 / X14): hisA, 1-(5-phosphoribosyl)-5-[(5-phosphoribosylamino)methylideneamino] imidazole-4-carboxamide isomerase (Q1QRX1; by sequence model)
- Nitrobacter winogradskyi (strain ATCC 25391 / DSM 10237 / CIP 104748 / NCIMB 11846 / Nb-255): hisA, 1-(5-phosphoribosyl)-5-[(5-phosphoribosylamino)methylideneamino] imidazole-4-carboxamide isomerase (Q3SWF0; by sequence model)
- Nitrosococcus oceani (strain ATCC 19707 / BCRC 17464 / JCM 30415 / NCIMB 11848 / C-107): hisA, 1-(5-phosphoribosyl)-5-[(5-phosphoribosylamino)methylideneamino] imidazole-4-carboxamide isomerase (Q3J6Q2; by sequence model)
- Nitrosomonas europaea (strain ATCC 19718 / CIP 103999 / KCTC 2705 / NBRC 14298): hisA, 1-(5-phosphoribosyl)-5-[(5-phosphoribosylamino)methylideneamino] imidazole-4-carboxamide isomerase (Q82WM5; by sequence model)
- Nitrosomonas eutropha (strain DSM 101675 / C91 / Nm57): hisA, 1-(5-phosphoribosyl)-5-[(5-phosphoribosylamino)methylideneamino] imidazole-4-carboxamide isomerase (Q0AEU2; by sequence model)
- Nitrosopumilus maritimus (strain SCM1): hisA, 1-(5-phosphoribosyl)-5-[(5-phosphoribosylamino)methylideneamino] imidazole-4-carboxamide isomerase (A9A5X1; by sequence model)
- Nitrosospira multiformis (strain ATCC 25196 / NCIMB 11849 / C 71): hisA, 1-(5-phosphoribosyl)-5-[(5-phosphoribosylamino)methylideneamino] imidazole-4-carboxamide isomerase (Q2YAU9; by sequence model)
- Nocardia farcinica (strain IFM 10152): hisA, 1-(5-phosphoribosyl)-5-[(5-phosphoribosylamino)methylideneamino] imidazole-4-carboxamide isomerase (Q5YYP5; by sequence model)
- Nocardioides sp. (strain ATCC BAA-499 / JS614): hisA, 1-(5-phosphoribosyl)-5-[(5-phosphoribosylamino)methylideneamino] imidazole-4-carboxamide isomerase (A1SL57; by sequence model)
- Nostoc punctiforme (strain ATCC 29133 / PCC 73102): hisA, 1-(5-phosphoribosyl)-5-[(5-phosphoribosylamino)methylideneamino] imidazole-4-carboxamide isomerase (B2J2G1; by sequence model)
- Nostoc sp. (strain PCC 7120 / SAG 25.82 / UTEX 2576): hisA, 1-(5-phosphoribosyl)-5-[(5-phosphoribosylamino)methylideneamino] imidazole-4-carboxamide isomerase (Q8YNQ6)
- Novosphingobium aromaticivorans (strain ATCC 700278 / DSM 12444 / CCUG 56034 / CIP 105152 / NBRC 16084 / F199): hisA, 1-(5-phosphoribosyl)-5-[(5-phosphoribosylamino)methylideneamino] imidazole-4-carboxamide isomerase (Q2G9L9; by sequence model)
- Oceanobacillus iheyensis (strain DSM 14371 / CIP 107618 / JCM 11309 / KCTC 3954 / HTE831): hisA, 1-(5-phosphoribosyl)-5-[(5-phosphoribosylamino)methylideneamino] imidazole-4-carboxamide isomerase (Q8ESS1; by sequence model)
- Oleidesulfovibrio alaskensis (strain ATCC BAA-1058 / DSM 17464 / G20) (Desulfovibrio alaskensis): hisA, 1-(5-phosphoribosyl)-5-[(5-phosphoribosylamino)methylideneamino] imidazole-4-carboxamide isomerase (Q311Y2; by sequence model)
- Opitutus terrae (strain DSM 11246 / JCM 15787 / PB90-1): hisA, 1-(5-phosphoribosyl)-5-[(5-phosphoribosylamino)methylideneamino] imidazole-4-carboxamide isomerase (B1ZW12; by sequence model)
- Paenarthrobacter aurescens (strain TC1): hisA, 1-(5-phosphoribosyl)-5-[(5-phosphoribosylamino)methylideneamino] imidazole-4-carboxamide isomerase (A1R562; by sequence model)
- Parabacteroides distasonis (strain ATCC 8503 / DSM 20701 / CIP 104284 / JCM 5825 / NCTC 11152): hisA, 1-(5-phosphoribosyl)-5-[(5-phosphoribosylamino)methylideneamino] imidazole-4-carboxamide isomerase (A6LDI6; by sequence model)
- Paraburkholderia phymatum (strain DSM 17167 / CIP 108236 / LMG 21445 / STM815) (Burkholderia phymatum): hisA, 1-(5-phosphoribosyl)-5-[(5-phosphoribosylamino)methylideneamino] imidazole-4-carboxamide isomerase (B2JHY0; by sequence model)
- Paraburkholderia phytofirmans (strain DSM 17436 / LMG 22146 / PsJN) (Burkholderia phytofirmans): hisA, 1-(5-phosphoribosyl)-5-[(5-phosphoribosylamino)methylideneamino] imidazole-4-carboxamide isomerase (B2SZ60; by sequence model)
- Paraburkholderia xenovorans (strain LB400): hisA, 1-(5-phosphoribosyl)-5-[(5-phosphoribosylamino)methylideneamino] imidazole-4-carboxamide isomerase (Q13TQ9; by sequence model)
- Paracidovorax citrulli (strain AAC00-1) (Acidovorax citrulli): hisA, 1-(5-phosphoribosyl)-5-[(5-phosphoribosylamino)methylideneamino] imidazole-4-carboxamide isomerase (A1TKZ3; by sequence model)
- Paracoccus denitrificans (strain Pd 1222): hisA, 1-(5-phosphoribosyl)-5-[(5-phosphoribosylamino)methylideneamino] imidazole-4-carboxamide isomerase (A1B387; by sequence model)
- Parafrankia sp. (strain EAN1pec): hisA, 1-(5-phosphoribosyl)-5-[(5-phosphoribosylamino)methylideneamino] imidazole-4-carboxamide isomerase (A8LGR0; by sequence model)
- Paramagnetospirillum magneticum (strain ATCC 700264 / AMB-1) (Magnetospirillum magneticum): hisA, 1-(5-phosphoribosyl)-5-[(5-phosphoribosylamino)methylideneamino] imidazole-4-carboxamide isomerase (Q2VYI9; by sequence model)
- Parasynechococcus marenigrum (strain WH8102): hisA, 1-(5-phosphoribosyl)-5-[(5-phosphoribosylamino)methylideneamino] imidazole-4-carboxamide isomerase (Q7U851; by sequence model)
- Parvibaculum lavamentivorans (strain DS-1 / DSM 13023 / NCIMB 13966): hisA, 1-(5-phosphoribosyl)-5-[(5-phosphoribosylamino)methylideneamino] imidazole-4-carboxamide isomerase (A7HSH1; by sequence model)
- Pasteurella multocida (strain Pm70): hisA, 1-(5-phosphoribosyl)-5-[(5-phosphoribosylamino)methylideneamino] imidazole-4-carboxamide isomerase (Q9CLM1)
- Pectobacterium atrosepticum (strain SCRI 1043 / ATCC BAA-672) (Erwinia carotovora subsp. atroseptica): hisA, 1-(5-phosphoribosyl)-5-[(5-phosphoribosylamino)methylideneamino] imidazole-4-carboxamide isomerase (Q6D407; by sequence model)
- Pectobacterium carotovorum subsp. carotovorum (strain PC1): hisA, 1-(5-phosphoribosyl)-5-[(5-phosphoribosylamino)methylideneamino] imidazole-4-carboxamide isomerase (C6DF72; by sequence model)
- Pelagibacter ubique (strain HTCC1062): hisA, 1-(5-phosphoribosyl)-5-[(5-phosphoribosylamino)methylideneamino] imidazole-4-carboxamide isomerase (Q4FNT6; by sequence model)
- Pelobacter propionicus (strain DSM 2379 / NBRC 103807 / OttBd1): hisA, 1-(5-phosphoribosyl)-5-[(5-phosphoribosylamino)methylideneamino] imidazole-4-carboxamide isomerase (A1ATI1; by sequence model)
- Pelodictyon phaeoclathratiforme (strain DSM 5477 / BU-1): hisA, 1-(5-phosphoribosyl)-5-[(5-phosphoribosylamino)methylideneamino] imidazole-4-carboxamide isomerase (B4SCY8; by sequence model)
- Pelotomaculum thermopropionicum (strain DSM 13744 / JCM 10971 / SI): hisA, 1-(5-phosphoribosyl)-5-[(5-phosphoribosylamino)methylideneamino] imidazole-4-carboxamide isomerase (A5CZ74; by sequence model)
- Persephonella marina (strain DSM 14350 / EX-H1): hisA, 1-(5-phosphoribosyl)-5-[(5-phosphoribosylamino)methylideneamino] imidazole-4-carboxamide isomerase (C0QRW6; by sequence model)
- Phocaeicola vulgatus (strain ATCC 8482 / DSM 1447 / JCM 5826 / CCUG 4940 / NBRC 14291 / NCTC 11154) (Bacteroides vulgatus): hisA, 1-(5-phosphoribosyl)-5-[(5-phosphoribosylamino)methylideneamino] imidazole-4-carboxamide isomerase (A6L6Z1; by sequence model)
- Photobacterium profundum (strain SS9): hisA, 1-(5-phosphoribosyl)-5-[(5-phosphoribosylamino)methylideneamino] imidazole-4-carboxamide isomerase (P62355)
- Photorhabdus laumondii subsp. laumondii (strain DSM 15139 / CIP 105565 / TT01) (Photorhabdus luminescens subsp. laumondii): hisA1, 1-(5-phosphoribosyl)-5-[(5-phosphoribosylamino)methylideneamino] imidazole-4-carboxamide isomerase 1 (Q7N6I4); hisA2, 1-(5-phosphoribosyl)-5-[(5-phosphoribosylamino)methylideneamino] imidazole-4-carboxamide isomerase 2 (Q7N8D1)
- Picosynechococcus sp. (strain ATCC 27264 / PCC 7002 / PR-6) (Agmenellum quadruplicatum): hisA, 1-(5-phosphoribosyl)-5-[(5-phosphoribosylamino)methylideneamino] imidazole-4-carboxamide isomerase (B1XQI2; by sequence model)
- Polaromonas naphthalenivorans (strain CJ2): hisA, 1-(5-phosphoribosyl)-5-[(5-phosphoribosylamino)methylideneamino] imidazole-4-carboxamide isomerase (A1VK41; by sequence model)
- Polaromonas sp. (strain JS666 / ATCC BAA-500): hisA, 1-(5-phosphoribosyl)-5-[(5-phosphoribosylamino)methylideneamino] imidazole-4-carboxamide isomerase (Q12FC8; by sequence model)
- Polynucleobacter asymbioticus (strain DSM 18221 / CIP 109841 / QLW-P1DMWA-1) (Polynucleobacter necessarius subsp. asymbioticus): hisA, 1-(5-phosphoribosyl)-5-[(5-phosphoribosylamino)methylideneamino] imidazole-4-carboxamide isomerase (A4SV19; by sequence model)
- Polynucleobacter necessarius subsp. necessarius (strain STIR1): hisA, 1-(5-phosphoribosyl)-5-[(5-phosphoribosylamino)methylideneamino] imidazole-4-carboxamide isomerase (B1XSV2; by sequence model)
- Prochlorococcus marinus (strain AS9601): hisA, 1-(5-phosphoribosyl)-5-[(5-phosphoribosylamino)methylideneamino] imidazole-4-carboxamide isomerase (A2BQT3; by sequence model)
- Prochlorococcus marinus (strain MIT 9211): hisA, 1-(5-phosphoribosyl)-5-[(5-phosphoribosylamino)methylideneamino] imidazole-4-carboxamide isomerase (A9BAN4; by sequence model)
- Prochlorococcus marinus (strain MIT 9301): hisA, 1-(5-phosphoribosyl)-5-[(5-phosphoribosylamino)methylideneamino] imidazole-4-carboxamide isomerase (A3PCK5; by sequence model)
- Prochlorococcus marinus (strain MIT 9303): hisA, 1-(5-phosphoribosyl)-5-[(5-phosphoribosylamino)methylideneamino] imidazole-4-carboxamide isomerase (A2CAH8; by sequence model)
- Prochlorococcus marinus (strain MIT 9312): hisA, 1-(5-phosphoribosyl)-5-[(5-phosphoribosylamino)methylideneamino] imidazole-4-carboxamide isomerase (Q31B81; by sequence model)
- Prochlorococcus marinus (strain MIT 9313): hisA, 1-(5-phosphoribosyl)-5-[(5-phosphoribosylamino)methylideneamino] imidazole-4-carboxamide isomerase (Q7TV18; by sequence model)
- Prochlorococcus marinus (strain MIT 9515): hisA, 1-(5-phosphoribosyl)-5-[(5-phosphoribosylamino)methylideneamino] imidazole-4-carboxamide isomerase (A2BW33; by sequence model)
- Prochlorococcus marinus (strain NATL1A): hisA, 1-(5-phosphoribosyl)-5-[(5-phosphoribosylamino)methylideneamino] imidazole-4-carboxamide isomerase (A2C1N4; by sequence model)
- Prochlorococcus marinus (strain NATL2A): hisA, 1-(5-phosphoribosyl)-5-[(5-phosphoribosylamino)methylideneamino] imidazole-4-carboxamide isomerase (Q46LD2; by sequence model)
- Prochlorococcus marinus (strain SARG / CCMP1375 / SS120): hisA, 1-(5-phosphoribosyl)-5-[(5-phosphoribosylamino)methylideneamino] imidazole-4-carboxamide isomerase (Q7VC70; by sequence model)
- Prochlorococcus marinus subsp. pastoris (strain CCMP1986 / NIES-2087 / MED4): hisA, 1-(5-phosphoribosyl)-5-[(5-phosphoribosylamino)methylideneamino] imidazole-4-carboxamide isomerase (Q7TUA7; by sequence model)
- Prosthecochloris aestuarii (strain DSM 271 / SK 413): hisA, 1-(5-phosphoribosyl)-5-[(5-phosphoribosylamino)methylideneamino] imidazole-4-carboxamide isomerase (B4S4Z8; by sequence model)
- Proteus mirabilis (strain HI4320): hisA, 1-(5-phosphoribosyl)-5-[(5-phosphoribosylamino)methylideneamino] imidazole-4-carboxamide isomerase (B4ESZ9; by sequence model)
- Pseudoalteromonas atlantica (strain T6c / ATCC BAA-1087): hisA, 1-(5-phosphoribosyl)-5-[(5-phosphoribosylamino)methylideneamino] imidazole-4-carboxamide isomerase (Q15RU5; by sequence model)
- Pseudoalteromonas translucida (strain TAC 125): hisA, 1-(5-phosphoribosyl)-5-[(5-phosphoribosylamino)methylideneamino] imidazole-4-carboxamide isomerase (Q3ICF4; by sequence model)
- Pseudomonas aeruginosa (strain ATCC 15692 / DSM 22644 / CIP 104116 / JCM 14847 / LMG 12228 / 1C / PRS 101 / PAO1): hisA, 1-(5-phosphoribosyl)-5-[(5-phosphoribosylamino)methylideneamino] imidazole-4-carboxamide isomerase (Q9HU43)
- Pseudomonas aeruginosa (strain LESB58): hisA, 1-(5-phosphoribosyl)-5-[(5-phosphoribosylamino)methylideneamino] imidazole-4-carboxamide isomerase (B7V3N4; by sequence model)
- Pseudomonas aeruginosa (strain UCBPP-PA14): hisA, 1-(5-phosphoribosyl)-5-[(5-phosphoribosylamino)methylideneamino] imidazole-4-carboxamide isomerase (Q02EM5; by sequence model)
- Pseudomonas entomophila (strain DSM 28517 / CCUG 61470 / CECT 7985 / L48): hisA, 1-(5-phosphoribosyl)-5-[(5-phosphoribosylamino)methylideneamino] imidazole-4-carboxamide isomerase (Q1I3G7; by sequence model)
- Pseudomonas fluorescens (strain ATCC BAA-477 / NRRL B-23932 / Pf-5): hisA, 1-(5-phosphoribosyl)-5-[(5-phosphoribosylamino)methylideneamino] imidazole-4-carboxamide isomerase (Q4KJS5; by sequence model)
- Pseudomonas fluorescens (strain Pf0-1): hisA, 1-(5-phosphoribosyl)-5-[(5-phosphoribosylamino)methylideneamino] imidazole-4-carboxamide isomerase (Q3KJI6; by sequence model)
- Pseudomonas fluorescens (strain SBW25): hisA, 1-(5-phosphoribosyl)-5-[(5-phosphoribosylamino)methylideneamino] imidazole-4-carboxamide isomerase (C3K6V2; by sequence model)
- Pseudomonas paraeruginosa (strain DSM 24068 / PA7) (Pseudomonas aeruginosa (strain PA7)): hisA, 1-(5-phosphoribosyl)-5-[(5-phosphoribosylamino)methylideneamino] imidazole-4-carboxamide isomerase (A6VDR0; by sequence model)
- Pseudomonas putida (strain ATCC 47054 / DSM 6125 / CFBP 8728 / NCIMB 11950 / KT2440): hisA, 1-(5-phosphoribosyl)-5-[(5-phosphoribosylamino)methylideneamino] imidazole-4-carboxamide isomerase (Q88R42; by sequence model)
- Pseudomonas putida (strain ATCC 700007 / DSM 6899 / JCM 31910 / BCRC 17059 / LMG 24140 / F1): hisA, 1-(5-phosphoribosyl)-5-[(5-phosphoribosylamino)methylideneamino] imidazole-4-carboxamide isomerase (A5VX75; by sequence model)
- Pseudomonas putida (strain GB-1): hisA, 1-(5-phosphoribosyl)-5-[(5-phosphoribosylamino)methylideneamino] imidazole-4-carboxamide isomerase (B0KI44; by sequence model)
- Pseudomonas putida (strain W619): hisA, 1-(5-phosphoribosyl)-5-[(5-phosphoribosylamino)methylideneamino] imidazole-4-carboxamide isomerase (B1JED2; by sequence model)
- Pseudomonas savastanoi pv. phaseolicola (strain 1448A / Race 6) (Pseudomonas syringae pv. phaseolicola (strain 1448A / Race 6)): hisA, 1-(5-phosphoribosyl)-5-[(5-phosphoribosylamino)methylideneamino] imidazole-4-carboxamide isomerase (Q48C80; by sequence model)
- Pseudomonas syringae pv. syringae (strain B728a): hisA, 1-(5-phosphoribosyl)-5-[(5-phosphoribosylamino)methylideneamino] imidazole-4-carboxamide isomerase (Q4ZLQ1; by sequence model)
- Pseudomonas syringae pv. tomato (strain ATCC BAA-871 / DC3000): hisA, 1-(5-phosphoribosyl)-5-[(5-phosphoribosylamino)methylideneamino] imidazole-4-carboxamide isomerase (Q87UG3; by sequence model)
- Psychrobacter arcticus (strain DSM 17307 / VKM B-2377 / 273-4): hisA, 1-(5-phosphoribosyl)-5-[(5-phosphoribosylamino)methylideneamino] imidazole-4-carboxamide isomerase (Q4FPV8; by sequence model)
- Psychrobacter cryohalolentis (strain ATCC BAA-1226 / DSM 17306 / VKM B-2378 / K5): hisA, 1-(5-phosphoribosyl)-5-[(5-phosphoribosylamino)methylideneamino] imidazole-4-carboxamide isomerase (Q1Q803; by sequence model)
- Psychromonas ingrahamii (strain DSM 17664 / CCUG 51855 / 37): hisA, 1-(5-phosphoribosyl)-5-[(5-phosphoribosylamino)methylideneamino] imidazole-4-carboxamide isomerase (A1SVD0; by sequence model)
- Pyrobaculum aerophilum (strain ATCC 51768 / DSM 7523 / JCM 9630 / CIP 104966 / NBRC 100827 / IM2): hisA, 1-(5-phosphoribosyl)-5-[(5-phosphoribosylamino)methylideneamino] imidazole-4-carboxamide isomerase (Q8ZY14)
- Pyrococcus furiosus (strain ATCC 43587 / DSM 3638 / JCM 8422 / Vc1): hisA, 1-(5-phosphoribosyl)-5-[(5-phosphoribosylamino)methylideneamino] imidazole-4-carboxamide isomerase (P58791)
- Ralstonia nicotianae (strain ATCC BAA-1114 / GMI1000) (Ralstonia solanacearum): hisA, 1-(5-phosphoribosyl)-5-[(5-phosphoribosylamino)methylideneamino] imidazole-4-carboxamide isomerase (Q8XV84)
- Ralstonia pickettii (strain 12J): hisA, 1-(5-phosphoribosyl)-5-[(5-phosphoribosylamino)methylideneamino] imidazole-4-carboxamide isomerase (B2UEE6; by sequence model)
- Renibacterium salmoninarum (strain ATCC 33209 / DSM 20767 / JCM 11484 / NBRC 15589 / NCIMB 2235): hisA, 1-(5-phosphoribosyl)-5-[(5-phosphoribosylamino)methylideneamino] imidazole-4-carboxamide isomerase (A9WQA3; by sequence model)
- Rhizobium etli (strain ATCC 51251 / DSM 11541 / JCM 21823 / NBRC 15573 / CFN 42): hisA, 1-(5-phosphoribosyl)-5-[(5-phosphoribosylamino)methylideneamino] imidazole-4-carboxamide isomerase (Q2KE60; by sequence model)
- Rhizobium etli (strain CIAT 652): hisA, 1-(5-phosphoribosyl)-5-[(5-phosphoribosylamino)methylideneamino] imidazole-4-carboxamide isomerase (B3PWI0; by sequence model)
- Rhizobium johnstonii (strain DSM 114642 / LMG 32736 / 3841) (Rhizobium leguminosarum bv. viciae): hisA, 1-(5-phosphoribosyl)-5-[(5-phosphoribosylamino)methylideneamino] imidazole-4-carboxamide isomerase (Q1MNC1; by sequence model)
- Rhizobium leguminosarum bv. trifolii (strain WSM2304): hisA, 1-(5-phosphoribosyl)-5-[(5-phosphoribosylamino)methylideneamino] imidazole-4-carboxamide isomerase (B5ZV92; by sequence model)
- Rhizobium meliloti (strain 1021) (Ensifer meliloti) (Sinorhizobium meliloti): hisA, 1-(5-phosphoribosyl)-5-[(5-phosphoribosylamino)methylideneamino] imidazole-4-carboxamide isomerase (Q92TB2)
- Rhizobium rhizogenes (strain K84 / ATCC BAA-868) (Agrobacterium radiobacter): hisA, 1-(5-phosphoribosyl)-5-[(5-phosphoribosylamino)methylideneamino] imidazole-4-carboxamide isomerase (B9JG66; by sequence model)
- Rhizorhabdus wittichii (strain DSM 6014 / CCUG 31198 / JCM 15750 / NBRC 105917 / EY 4224 / RW1) (Sphingomonas wittichii): hisA, 1-(5-phosphoribosyl)-5-[(5-phosphoribosylamino)methylideneamino] imidazole-4-carboxamide isomerase (A5V9V9; by sequence model)
- Rhodobacter capsulatus (strain ATCC BAA-309 / NBRC 16581 / SB1003): hisA, 1-(5-phosphoribosyl)-5-[(5-phosphoribosylamino)methylideneamino] imidazole-4-carboxamide isomerase (O30725)
- Rhodococcus erythropolis (strain PR4 / NBRC 100887): hisA, 1-(5-phosphoribosyl)-5-[(5-phosphoribosylamino)methylideneamino] imidazole-4-carboxamide isomerase (C1A0L8; by sequence model)
- Rhodococcus jostii (strain RHA1): hisA, 1-(5-phosphoribosyl)-5-[(5-phosphoribosylamino)methylideneamino] imidazole-4-carboxamide isomerase (Q0SHY5; by sequence model)
- Rhodococcus opacus (strain B4): hisA, 1-(5-phosphoribosyl)-5-[(5-phosphoribosylamino)methylideneamino] imidazole-4-carboxamide isomerase (C1ATY9; by sequence model)
- Rhodopirellula baltica (strain DSM 10527 / NCIMB 13988 / SH1): hisA, 1-(5-phosphoribosyl)-5-[(5-phosphoribosylamino)methylideneamino] imidazole-4-carboxamide isomerase (Q7UG70; by sequence model)
- Rhodopseudomonas palustris (strain ATCC BAA-98 / CGA009): hisA, 1-(5-phosphoribosyl)-5-[(5-phosphoribosylamino)methylideneamino] imidazole-4-carboxamide isomerase (P60582; by sequence model)
- Rhodopseudomonas palustris (strain BisA53): hisA, 1-(5-phosphoribosyl)-5-[(5-phosphoribosylamino)methylideneamino] imidazole-4-carboxamide isomerase (Q07UQ8; by sequence model)
- Rhodopseudomonas palustris (strain BisB18): hisA, 1-(5-phosphoribosyl)-5-[(5-phosphoribosylamino)methylideneamino] imidazole-4-carboxamide isomerase (Q21CK4; by sequence model)
- Rhodopseudomonas palustris (strain BisB5): hisA, 1-(5-phosphoribosyl)-5-[(5-phosphoribosylamino)methylideneamino] imidazole-4-carboxamide isomerase (Q13E39; by sequence model)
- Rhodopseudomonas palustris (strain HaA2): hisA, 1-(5-phosphoribosyl)-5-[(5-phosphoribosylamino)methylideneamino] imidazole-4-carboxamide isomerase (Q2J341; by sequence model)
- Rhodopseudomonas palustris (strain TIE-1): hisA, 1-(5-phosphoribosyl)-5-[(5-phosphoribosylamino)methylideneamino] imidazole-4-carboxamide isomerase (B3Q950; by sequence model)
- Rhodospirillum centenum (strain ATCC 51521 / SW): hisA, 1-(5-phosphoribosyl)-5-[(5-phosphoribosylamino)methylideneamino] imidazole-4-carboxamide isomerase (B6IWI6; by sequence model)
- Rhodospirillum rubrum (strain ATCC 11170 / ATH 1.1.1 / DSM 467 / LMG 4362 / NCIMB 8255 / S1): hisA, 1-(5-phosphoribosyl)-5-[(5-phosphoribosylamino)methylideneamino] imidazole-4-carboxamide isomerase (Q2RNA6; by sequence model)
- Rippkaea orientalis (strain PCC 8801 / RF-1) (Cyanothece sp. (strain PCC 8801)): hisA, 1-(5-phosphoribosyl)-5-[(5-phosphoribosylamino)methylideneamino] imidazole-4-carboxamide isomerase (B7K3A9; by sequence model)
- Roseiflexus castenholzii (strain DSM 13941 / HLO8): hisA, 1-(5-phosphoribosyl)-5-[(5-phosphoribosylamino)methylideneamino] imidazole-4-carboxamide isomerase (A7NN50; by sequence model)
